Candidate Homo sapiens genes, from OCR of the figure and alias matching: MSC, PTH, IGF1

Caption: Bone remodeling is a dynamic process that is completed with the participation of BMU. This process is regulated by local intercellular signals and external signaling factors. The cellular components of BMU include osteoblasts, reversal cells, and bone-lining cells. Osteoblasts are derived from MSCs, a process that is dependent on the Wnt pathway and regulated by the transcription factors Runx2 and OSX. Sclerostin is a negative regulator of Wnt, which prevents mesenchymal stem cells from differentiating into osteoblasts. When the bone is stimulated by mechanical traction or PTH, the intracellular PKA and PKC pathways are activated, which initiates bone remodeling by inhibiting sclerostin expression and activating the Wnt signaling pathway. Osteoblasts stimulate osteoclast precursors to differentiate into mature osteoclasts by secreting M-CSF, MCP-1, and RANKL, but they may also inhibit the same cells by secreting OPG that scavenges RANKL, preventing it from binding to the RANKL receptors on the osteoclast precursors. Then, bone resorption begins, producing Howship’s resorption lacunae. After bone matrix resorption, macrophages produce MMPs to degrade and remove the bone matrix, and the release of active TGF-β and IGF-1 triggers osteoblasts to form a new collagen matrix in Howship’s resorption lacunae and fill the absorption space. Finally, the remodeling cycle ends when an equal amount of resorbed bone is replaced. In the bone reconstruction of healthy people, there was no change in bone mass and strength at the end of each reconstruction cycle. However, under some pathological conditions, such as osteoporosis, both bone mass and strength are decreased
Paper: Effect of gut hormones on bone metabolism and their possible mechanisms in the treatment of osteoporosis. Hongyu Liu, et al. Front Pharmacol. 2024;15(NA). PMC11079205, F1
Pathway figure: Bone remodeling is a dynamic process that is completed with the participation of BMU
